Category: Islets
Organism: Homo sapiens
Source: UniProt tissue, tissue

Members (8):
CPEB4, GPR119, KCNJ5, KCNJ6, RFX6, RNF13, SORBS2, YIPF5